# hsa-miR-670-5p

Organism: Homo sapiens
Source: DIANA-TarBase

Experimentally supported targets (63):
- ACVR2B (activin A receptor type 2B)
- AEN (apoptosis enhancing nuclease)
- ARCN1 (archain 1 coat protein complex I subunit delta)
- ARID2 (AT-rich interaction domain 2)
- ATP1B1 (ATPase Na+/K+ transporting subunit beta 1)
- B3GALT5 (beta-1,3-galactosyltransferase 5)
- BSDC1 (BSD domain containing 1)
- CD44 (CD44 molecule (IN blood group))
- CDS2 (CDP-diacylglycerol synthase 2)
- CMIP (c-Maf inducing protein)
- COX7A2L (cytochrome c oxidase subunit 7A2 like)
- CPEB4 (cytoplasmic polyadenylation element binding protein 4)
- CSNK1G1 (casein kinase 1 gamma 1)
- DGKB (diacylglycerol kinase beta)
- DHX8 (DEAH-box helicase 8)
- DUSP3 (dual specificity phosphatase 3)
- EAF1 (ELL associated factor 1)
- EDN1 (endothelin 1)
- ELF2 (E74 like ETS transcription factor 2)
- ESRRA (estrogen related receptor alpha)
- FMR1 (fragile X messenger ribonucleoprotein 1)
- HDGF (heparin binding growth factor)
- IKZF4 (IKAROS family zinc finger 4)
- ITSN2 (intersectin 2)
- JMJD1C (jumonji domain containing 1C)
- MANBA (mannosidase beta)
- MBOAT2 (membrane bound glycerophospholipid O-acyltransferase 2)
- MCM3AP (minichromosome maintenance complex component 3 associated protein)
- MED19 (mediator complex subunit 19)
- NBAS (NBAS subunit of NRZ tethering complex)
- NCOA6 (nuclear receptor coactivator 6)
- NONO (non-POU domain containing octamer binding)
- NRIP1 (nuclear receptor interacting protein 1)
- PCLO (piccolo presynaptic cytomatrix protein)
- PCSK7 (proprotein convertase subtilisin/kexin type 7)
- PLEKHG3 (pleckstrin homology and RhoGEF domain containing G3)
- PPP4R3A (protein phosphatase 4 regulatory subunit 3A)
- PRKAR1A (protein kinase cAMP-dependent type I regulatory subunit alpha)
- PRPF40A (pre-mRNA processing factor 40A)
- PWWP2A (PWWP domain containing 2A)
- RASA2 (RAS p21 protein activator 2)
- RASL10B (RAS like family 10 member B)
- RNF213 (ring finger protein 213)
- RUFY3 (RUN and FYVE domain containing 3)
- SCAMP2 (secretory carrier membrane protein 2)
- SLC35A4 (solute carrier family 35 member A4)
- SLC40A1 (solute carrier family 40 member 1)
- SLC4A2 (solute carrier family 4 member 2)
- SMARCAD1 (SNF2 related chromatin remodeling ATPase with DExD box 1)
- SP1 (Sp1 transcription factor)
- SPATS2L (spermatogenesis associated serine rich 2 like)
- SPCS1 (signal peptidase complex subunit 1)
- SPTBN1 (spectrin beta, non-erythrocytic 1)
- STX3 (syntaxin 3)
- TNFAIP3 (TNF alpha induced protein 3)
- USP7 (ubiquitin specific peptidase 7)
- VWA5A (von Willebrand factor A domain containing 5A)
- XPO1 (exportin 1)
- YTHDF2 (YTH N6-methyladenosine RNA binding protein F2)
- YTHDF3 (YTH N6-methyladenosine RNA binding protein F3)
- YWHAB (tyrosine 3-monooxygenase/tryptophan 5-monooxygenase activation protein beta)
- ZFHX3 (zinc finger homeobox 3)
- ZNF461 (zinc finger protein 461)
